MNXR101288: Alpha-1,3-mannosyl-glycoprotein 2-beta-N-acetylglucosaminyltransferase

Reaction: UDP (MNXM1102128) + (N-acetyl-D-glucosaminyl-(alpha-D-mannosyl)4-beta-D-mannosyl-diacetylchitobiosyl)-L-asparagine (protein) (MNXM9490) = UDP-N-acetyl-alpha-D-glucosamine (MNXM1104529) + (alpha-D-mannosyl)4-beta-D-mannosyl-diacetylchitobiosyl-L-asparagine (protein) (MNXM6534)
Not balanced or not checked.
Compounds:
- UDP (MNXM1102128; chebi:58223), C9H11N2O12P2, charge -3, SMILES O=C1C=CN([C@@H]2O[C@H](COP(=O)([O-])OP(=O)([O-])[O-])[C@@H](O)[C@H]2O)C(=O)N1
- (N-acetyl-D-glucosaminyl-(alpha-D-mannosyl)4-beta-D-mannosyl-diacetylchitobiosyl)-L-asparagine (protein) (MNXM9490; biggM:nm4masn)
- UDP-N-acetyl-alpha-D-glucosamine (MNXM1104529; chebi:57705), C17H25N3O17P2, charge -2, SMILES CC(=O)N[C@H]1[C@@H](OP(=O)([O-])OP(=O)([O-])OC[C@H]2O[C@@H](N3C=CC(=O)NC3=O)[C@H](O)[C@@H]2O)O[C@H](CO)[C@@H](O)[C@@H]1O
- (alpha-D-mannosyl)4-beta-D-mannosyl-diacetylchitobiosyl-L-asparagine (protein) (MNXM6534; biggM:m4masn)

The same reaction in each source database:
- BiGG M13N2Tg (Alpha-1,3-mannosyl-glycoprotein 2-beta-N-acetylglucosaminyltransferase): H+ + (N-acetyl-D-glucosaminyl-(alpha-D-mannosyl)4-beta-D-mannosyl-diacetylchitobiosyl)-L-asparagine (protein) + UDP C9H11N2O12P2 = (alpha-D-mannosyl)4-beta-D-mannosyl-diacetylchitobiosyl-L-asparagine (protein) + UDP-N-acetyl-D-glucosamine
